Relations of Homo sapiens DSCR9 in Comparative Toxicogenomics Database, through Pathway Commons
Gene-to-gene relations here were derived automatically, often by joining two papers through a shared chemical. They need not mean that one gene acts on the other.

DSCR9 is affected by CGP 52608 [PMID 28238834]; aristolochic acid A [PMID 33212167]; benzo[a]pyrene [PMID 27901495]; hydrogen peroxide [PMID 20044591].
DSCR9 is in a complex with RORA.